# PIAS4 protein (gene PIAS4, UniProt A4FV15, BMDBP02464)

Organism: Bos taurus
Type: enzyme
General function: Involved in DNA binding

## Associated metabolites
Zinc